CDC14A
Type: protein
Organism: Homo sapiens
Identifier: Q9UNH5
Protein name: Dual specificity protein phosphatase CDC14A

Curated causal relations that act on it:
CDK1 (Cyclin-dependent kinase 1) up-regulates the activity of CDC14A by phosphorylation at Ser549 (SNGGNLNsPPGPHSA).
  Evidence (PMID 30089874; Homo sapiens): We found that Cdc14A is phosphorylated on Ser411, Ser453 and Ser549 by Cdk1 early in mitosis and becomes dephosphorylated during late mitotic stages.

BRAP (BRCA1-associated protein) up-regulates the activity of CDC14A by polyubiquitination.
  Evidence (PMID 19152073; Homo sapiens, HEK-293 cell; k63): Brap2 promotes Lys-63 linked ubiquitination of HsCdc14A. Collectively, these results support the idea that Brap2 facilitates Lys-63 linked ubiquitin modification of HsCdc14A, which may not be targeted for degradation, but mainly for protein–protein interactions or other regulatory functions.